A mathematical model


Rules and equations
- d(Nai)/dt = (-(INa + INab + 3 * (INaCa + INaK) + IKv14_Na)) * a1_COMPUTE_CONCENTRATION_AND_VOLTAGE_DERIVATIVES
- d(Ki)/dt = (-(IKr + IKs + IK1 + ICaK + i_Stim - 2 * INaK + IKv43 + IKv14_K)) * a1_COMPUTE_CONCENTRATION_AND_VOLTAGE_DERIVATIVES
- d(Cai)/dt = beta_i * (Jxfer - Jup - Jtrpn - (ICab - 2 * INaCa + IpCa) * 0.5 * a1_COMPUTE_CONCENTRATION_AND_VOLTAGE_DERIVATIVES)
- d(CaSS)/dt = beta_SS * (Jrel * VJSR / VSS - Jxfer * Vmyo / VSS - 1 * ICa * a2_COMPUTE_CONCENTRATION_AND_VOLTAGE_DERIVATIVES)
- d(CaJSR)/dt = beta_JSR * (Jtr - Jrel)
- d(CaNSR)/dt = Jup * Vmyo / VNSR - Jtr * VJSR / VNSR
- d(V)/dt = -i_tot
- d(LTRPNCa)/dt = dLTRPNCa
- d(HTRPNCa)/dt = dHTRPNCa
- d(C1_RyR)/dt = dC1_RyR
- d(O2_RyR)/dt = dO2_RyR
- d(C2_RyR)/dt = dC2_RyR
- d(O1_RyR)/dt = dO1_RyR
- d(C0)/dt = a2_C0_COMPUTE_DERIVATIVES_OF_LTYPE_CHANNEL_STATES - a1_C0_COMPUTE_DERIVATIVES_OF_LTYPE_CHANNEL_STATES
- d(C1)/dt = a2_C1_COMPUTE_DERIVATIVES_OF_LTYPE_CHANNEL_STATES - a1_C1_COMPUTE_DERIVATIVES_OF_LTYPE_CHANNEL_STATES
- d(C2)/dt = a2_C2_COMPUTE_DERIVATIVES_OF_LTYPE_CHANNEL_STATES - a1_C2_COMPUTE_DERIVATIVES_OF_LTYPE_CHANNEL_STATES
- d(C3)/dt = a2_C3_COMPUTE_DERIVATIVES_OF_LTYPE_CHANNEL_STATES - a1_C3_COMPUTE_DERIVATIVES_OF_LTYPE_CHANNEL_STATES
- d(C4)/dt = a2_C4 - a1_C4
- d(Open)/dt = fL * C4 - gL * Open
- d(CCa0)/dt = a2_Ca0 - a1_Ca0
- d(CCa1)/dt = a2_Ca1 - a1_Ca1
- d(CCa2)/dt = a2_Ca2 - a1_Ca2
- d(CCa3)/dt = a2_Ca3 - a1_Ca3
- d(CCa4)/dt = a2_Ca4 - a1_Ca4
- d(yCa)/dt = (yCa_inf - yCa) / tau_yCa
- d(C0Kv43)/dt = a2_C043 - a1_C043
- d(C1Kv43)/dt = a2_C143 - a1_C143
- d(C2Kv43)/dt = a2_C243 - a1_C243
- d(C3Kv43)/dt = a2_C343 - a1_C343
- d(OKv43)/dt = a2_O43 - a1_O43
- d(CI0Kv43)/dt = a2_I043 - a1_I043
- d(CI1Kv43)/dt = a2_I143 - a1_I143
- d(CI2Kv43)/dt = a2_I243 - a1_I243
- d(CI3Kv43)/dt = a2_I343 - a1_I343
- d(OIKv43)/dt = a2_OI43 - a1_OI43
- d(C0Kv14)/dt = a2_C0_COMPUTE_DERIVATIVES_OF_Kv1_4_CHANNEL_STATES - a1_C0_COMPUTE_DERIVATIVES_OF_Kv1_4_CHANNEL_STATES
- d(C1Kv14)/dt = a2_C1_COMPUTE_DERIVATIVES_OF_Kv1_4_CHANNEL_STATES - a1_C1_COMPUTE_DERIVATIVES_OF_Kv1_4_CHANNEL_STATES
- d(C2Kv14)/dt = a2_C2_COMPUTE_DERIVATIVES_OF_Kv1_4_CHANNEL_STATES - a1_C2_COMPUTE_DERIVATIVES_OF_Kv1_4_CHANNEL_STATES
- d(C3Kv14)/dt = a2_C3_COMPUTE_DERIVATIVES_OF_Kv1_4_CHANNEL_STATES - a1_C3_COMPUTE_DERIVATIVES_OF_Kv1_4_CHANNEL_STATES
- d(OKv14)/dt = a2_O_COMPUTE_DERIVATIVES_OF_Kv1_4_CHANNEL_STATES - a1_O_COMPUTE_DERIVATIVES_OF_Kv1_4_CHANNEL_STATES
- d(CI0Kv14)/dt = a2_CI0 - a1_CI0
- d(CI1Kv14)/dt = a2_CI1 - a1_CI1
- d(CI2Kv14)/dt = a2_CI2 - a1_CI2
- d(CI3Kv14)/dt = a2_CI3 - a1_CI3
- d(OIKv14)/dt = a2_OI - a1_OI
- d(na1)/dt = (-(k18 + k12)) * na1 + k21 * na2 + k81 * na8
- d(na2)/dt = k12 * na1 - (k21 + k23 + k29) * na2 + k32 * na3 + k92 * na9
- d(na3)/dt = k23 * na2 - (k32 + k34 + k310) * na3 + k43 * na4 + k103 * na10
- d(na4)/dt = k34 * na3 - (k43 + k45 + k411) * na4 + k54 * na5 + k114 * na11
- d(na5)/dt = k45 * na4 - (k54 + k56 + k57 + k512) * na5 + k65 * na6 + k75 * na7 + k125 * na12
- d(na6)/dt = k56 * na5 - (k65 + k67 + k613) * na6 + k76 * na7 + k136 * na13
- d(na7)/dt = k57 * na5 + k67 * na6 - (k75 + k76) * na7
- d(na8)/dt = k18 * na1 - (k81 + k89) * na8 + k98 * na9
- d(na9)/dt = k29 * na2 + k89 * na8 - (k98 + k92 + k910) * na9 + k109 * na10
- d(na10)/dt = k310 * na3 + k910 * na9 - (k1011 + k103 + k109) * na10 + k1110 * na11
- d(na11)/dt = k411 * na4 + k1011 * na10 - (k1110 + k114 + k1112) * na11 + k1211 * na12
- d(na12)/dt = k512 * na5 + k1112 * na11 - (k1211 + k125 + k1213) * na12 + k1312 * na13
- d(na13)/dt = k613 * na6 + k1213 * na12 - (k1312 + k136) * na13
- d(C1Herg)/dt = C2H_to_C1H * C2Herg - C1H_to_C2H * C1Herg
- d(C2Herg)/dt = a1_C2_IKr - a2_C2_IKr
- d(C3Herg)/dt = a1_C3_IKr - a2_C3_IKr
- d(OHerg)/dt = a1_O_IKr - a2_O_IKr
- d(IHerg)/dt = a1_I - a2_I
- d(C0ks)/dt = (-C0ks_C1ks) * C0ks + C1ks_C0ks * C1ks
- d(C1ks)/dt = C0ks_C1ks * C0ks - (C1ks_C0ks + C1ks_O1ks) * C1ks + O1ks_C1ks * O1ks
- d(O1ks)/dt = C1ks_O1ks * C1ks - (O1ks_C1ks + O1ks_O2ks) * O1ks + O2ks_O1ks * O2ks
- d(O2ks)/dt = O1ks_O2ks * O1ks - O2ks_O1ks * O2ks
- RT_over_F = Rgas * Temp / Faraday
- C = Acap * 0.001
- a1_COMPUTE_CONCENTRATION_AND_VOLTAGE_DERIVATIVES = C / (Vmyo * Faraday)
- a2_COMPUTE_CONCENTRATION_AND_VOLTAGE_DERIVATIVES = C / (2 * VSS * Faraday)
- past = floor(time / stim_period) * stim_period
- i_Stim = {stim_amplitude if time - past >= stim_offset and time - past <= stim_offset + stim_duration; otherwise 0}
- fb = (Cai / Kfb)^Nfb
- rb = (CaNSR / Krb)^Nrb
- Jup = KSR * (vmaxf * fb - vmaxr * rb) / (1 + fb + rb)
- Jrel = v1 * (O1_RyR + O2_RyR) * (CaJSR - CaSS)
- Jtr = (CaNSR - CaJSR) / tautr
- Jxfer = (CaSS - Cai) / tauxfer
- dLTRPNCa = kltrpn_plus * Cai * (1 - LTRPNCa) - kltrpn_minus * LTRPNCa
- dHTRPNCa = khtrpn_plus * Cai * (1 - HTRPNCa) - khtrpn_minus * HTRPNCa
- Jtrpn = LTRPNtot * dLTRPNCa + HTRPNtot * dHTRPNCa
- beta_SS = 1 / (1 + CMDNtot * KmCMDN / (CaSS + KmCMDN)^2 + EGTAtot * KmEGTA / (CaSS + KmEGTA)^2)
- beta_JSR = 1 / (1 + CSQNtot * KmCSQN / (CaJSR + KmCSQN)^2)
- beta_i = 1 / (1 + CMDNtot * KmCMDN / (Cai + KmCMDN)^2 + EGTAtot * KmEGTA / (Cai + KmEGTA)^2)
- dC1_RyR = (-kaplus) * (CaSS * 1000)^ncoop * C1_RyR + kaminus * O1_RyR
- dO2_RyR = kbplus * (CaSS * 1000)^mcoop * O1_RyR - kbminus * O2_RyR
- dC2_RyR = kcplus * O1_RyR - kcminus * C2_RyR
- dO1_RyR = -(dC1_RyR + dO2_RyR + dC2_RyR)
- alpha = 4 * 1.2 * 0.416 * exp(0.012 * (V - 35))
- beta = 4 * 0.45 * 0.049 * exp((-0.065) * (V - 22))
- alpha_prime = aL * alpha
- beta_prime = beta / bL
- gamma = 0.6 * 0.09233 * CaSS
- omega = 0.25 * 0.01
- C0_to_C1 = 4 * alpha
- C1_to_C2 = 3 * alpha
- C2_to_C3 = 2 * alpha
- C3_to_C4 = alpha
- CCa0_to_CCa1 = 4 * alpha_prime
- CCa1_to_CCa2 = 3 * alpha_prime
- CCa2_to_CCa3 = 2 * alpha_prime
- CCa3_to_CCa4 = alpha_prime
- C1_to_C0 = beta
- C2_to_C1 = 2 * beta
- C3_to_C2 = 3 * beta
- C4_to_C3 = 4 * beta
- CCa1_to_CCa0 = beta_prime
- CCa2_to_CCa1 = 2 * beta_prime
- CCa3_to_CCa2 = 3 * beta_prime
- CCa4_to_CCa3 = 4 * beta_prime
- C0_to_CCa0 = gamma
- C1_to_CCa1 = aL * C0_to_CCa0
- C2_to_CCa2 = aL * C1_to_CCa1
- C3_to_CCa3 = aL * C2_to_CCa2
- C4_to_CCa4 = aL * C3_to_CCa3
- CCa0_to_C0 = omega
- CCa1_to_C1 = CCa0_to_C0 / bL
- CCa2_to_C2 = CCa1_to_C1 / bL
- CCa3_to_C3 = CCa2_to_C2 / bL
- CCa4_to_C4 = CCa3_to_C3 / bL
- a1_C0_COMPUTE_DERIVATIVES_OF_LTYPE_CHANNEL_STATES = (C0_to_C1 + C0_to_CCa0) * C0
- a2_C0_COMPUTE_DERIVATIVES_OF_LTYPE_CHANNEL_STATES = C1_to_C0 * C1 + CCa0_to_C0 * CCa0
- a1_C1_COMPUTE_DERIVATIVES_OF_LTYPE_CHANNEL_STATES = (C1_to_C0 + C1_to_C2 + C1_to_CCa1) * C1
- a2_C1_COMPUTE_DERIVATIVES_OF_LTYPE_CHANNEL_STATES = C0_to_C1 * C0 + C2_to_C1 * C2 + CCa1_to_C1 * CCa1
- a1_C2_COMPUTE_DERIVATIVES_OF_LTYPE_CHANNEL_STATES = (C2_to_C1 + C2_to_C3 + C2_to_CCa2) * C2
- a2_C2_COMPUTE_DERIVATIVES_OF_LTYPE_CHANNEL_STATES = C1_to_C2 * C1 + C3_to_C2 * C3 + CCa2_to_C2 * CCa2
- a1_C3_COMPUTE_DERIVATIVES_OF_LTYPE_CHANNEL_STATES = (C3_to_C2 + C3_to_C4 + C3_to_CCa3) * C3
- a2_C3_COMPUTE_DERIVATIVES_OF_LTYPE_CHANNEL_STATES = C2_to_C3 * C2 + C4_to_C3 * C4 + CCa3_to_C3 * CCa3
- a1_C4 = (C4_to_C3 + fL + C4_to_CCa4) * C4
- a2_C4 = C3_to_C4 * C3 + gL * Open + CCa4_to_C4 * CCa4
- a1_Ca0 = (CCa0_to_CCa1 + CCa0_to_C0) * CCa0
- a2_Ca0 = CCa1_to_CCa0 * CCa1 + C0_to_CCa0 * C0
- a1_Ca1 = (CCa1_to_CCa0 + CCa1_to_CCa2 + CCa1_to_C1) * CCa1
- a2_Ca1 = CCa0_to_CCa1 * CCa0 + CCa2_to_CCa1 * CCa2 + C1_to_CCa1 * C1
- a1_Ca2 = (CCa2_to_CCa1 + CCa2_to_CCa3 + CCa2_to_C2) * CCa2
- a2_Ca2 = CCa1_to_CCa2 * CCa1 + CCa3_to_CCa2 * CCa3 + C2_to_CCa2 * C2
- a1_Ca3 = (CCa3_to_CCa2 + CCa3_to_CCa4 + CCa3_to_C3) * CCa3
- a2_Ca3 = CCa2_to_CCa3 * CCa2 + CCa4_to_CCa3 * CCa4 + C3_to_CCa3 * C3
- a1_Ca4 = (CCa4_to_CCa3 + CCa4_to_C4) * CCa4
- a2_Ca4 = CCa3_to_CCa4 * CCa3 + C4_to_CCa4 * C4
- a1_Cainf = 0.82
- yCa_inf = a1_Cainf / (1 + exp((V + 28.5) / 7.8)) + 1 - a1_Cainf
- tau_yCa = 1 / (0.00336336 / (0.5 + exp(V / (-5.539))) + 0.00779047 * exp(V / (-49.5104)))
- alpha_act43 = alphaa0Kv43 * exp(aaKv43 * V)
- beta_act43 = betaa0Kv43 * exp((-baKv43) * V)
- alpha_inact43 = alphai0Kv43 * exp((-aiKv43) * V)
- beta_inact43 = betai0Kv43 * exp(biKv43 * V)
- C0Kv43_to_C1Kv43 = 4 * alpha_act43
- C1Kv43_to_C2Kv43 = 3 * alpha_act43
- C2Kv43_to_C3Kv43 = 2 * alpha_act43
- C3Kv43_to_OKv43 = alpha_act43
- CI0Kv43_to_CI1Kv43 = 4 * b1Kv43 * alpha_act43
- CI1Kv43_to_CI2Kv43 = 3 * b2Kv43 * alpha_act43 / b1Kv43
- CI2Kv43_to_CI3Kv43 = 2 * b3Kv43 * alpha_act43 / b2Kv43
- CI3Kv43_to_OIKv43 = b4Kv43 * alpha_act43 / b3Kv43
- C1Kv43_to_C0Kv43 = beta_act43
- C2Kv43_to_C1Kv43 = 2 * beta_act43
- C3Kv43_to_C2Kv43 = 3 * beta_act43
- OKv43_to_C3Kv43 = 4 * beta_act43
- CI1Kv43_to_CI0Kv43 = beta_act43 / f1Kv43
- CI2Kv43_to_CI1Kv43 = 2 * f1Kv43 * beta_act43 / f2Kv43
- CI3Kv43_to_CI2Kv43 = 3 * f2Kv43 * beta_act43 / f3Kv43
- OIKv43_to_CI3Kv43 = 4 * f3Kv43 * beta_act43 / f4Kv43
- C0Kv43_to_CI0Kv43 = beta_inact43
- C1Kv43_to_CI1Kv43 = f1Kv43 * beta_inact43
- C2Kv43_to_CI2Kv43 = f2Kv43 * beta_inact43
- C3Kv43_to_CI3Kv43 = f3Kv43 * beta_inact43
- OKv43_to_OIKv43 = f4Kv43 * beta_inact43
- CI0Kv43_to_C0Kv43 = alpha_inact43
- CI1Kv43_to_C1Kv43 = alpha_inact43 / b1Kv43
- CI2Kv43_to_C2Kv43 = alpha_inact43 / b2Kv43
- CI3Kv43_to_C3Kv43 = alpha_inact43 / b3Kv43
- OIKv43_to_OKv43 = alpha_inact43 / b4Kv43
- a1_C043 = (C0Kv43_to_C1Kv43 + C0Kv43_to_CI0Kv43) * C0Kv43
- a2_C043 = C1Kv43_to_C0Kv43 * C1Kv43 + CI0Kv43_to_C0Kv43 * CI0Kv43
- a1_C143 = (C1Kv43_to_C2Kv43 + C1Kv43_to_C0Kv43 + C1Kv43_to_CI1Kv43) * C1Kv43
- a2_C143 = C2Kv43_to_C1Kv43 * C2Kv43 + CI1Kv43_to_C1Kv43 * CI1Kv43 + C0Kv43_to_C1Kv43 * C0Kv43
- a1_C243 = (C2Kv43_to_C3Kv43 + C2Kv43_to_C1Kv43 + C2Kv43_to_CI2Kv43) * C2Kv43
- a2_C243 = C3Kv43_to_C2Kv43 * C3Kv43 + CI2Kv43_to_C2Kv43 * CI2Kv43 + C1Kv43_to_C2Kv43 * C1Kv43
- a1_C343 = (C3Kv43_to_OKv43 + C3Kv43_to_C2Kv43 + C3Kv43_to_CI3Kv43) * C3Kv43
- a2_C343 = OKv43_to_C3Kv43 * OKv43 + CI3Kv43_to_C3Kv43 * CI3Kv43 + C2Kv43_to_C3Kv43 * C2Kv43
- a1_O43 = (OKv43_to_C3Kv43 + OKv43_to_OIKv43) * OKv43
- a2_O43 = C3Kv43_to_OKv43 * C3Kv43 + OIKv43_to_OKv43 * OIKv43
- a1_I043 = (CI0Kv43_to_C0Kv43 + CI0Kv43_to_CI1Kv43) * CI0Kv43
- a2_I043 = C0Kv43_to_CI0Kv43 * C0Kv43 + CI1Kv43_to_CI0Kv43 * CI1Kv43
- a1_I143 = (CI1Kv43_to_CI2Kv43 + CI1Kv43_to_C1Kv43 + CI1Kv43_to_CI0Kv43) * CI1Kv43
- a2_I143 = CI2Kv43_to_CI1Kv43 * CI2Kv43 + C1Kv43_to_CI1Kv43 * C1Kv43 + CI0Kv43_to_CI1Kv43 * CI0Kv43
- a1_I243 = (CI2Kv43_to_CI3Kv43 + CI2Kv43_to_C2Kv43 + CI2Kv43_to_CI1Kv43) * CI2Kv43
- a2_I243 = CI3Kv43_to_CI2Kv43 * CI3Kv43 + C2Kv43_to_CI2Kv43 * C2Kv43 + CI1Kv43_to_CI2Kv43 * CI1Kv43
- a1_I343 = (CI3Kv43_to_OIKv43 + CI3Kv43_to_C3Kv43 + CI3Kv43_to_CI2Kv43) * CI3Kv43
- a2_I343 = OIKv43_to_CI3Kv43 * OIKv43 + C3Kv43_to_CI3Kv43 * C3Kv43 + CI2Kv43_to_CI3Kv43 * CI2Kv43
- a1_OI43 = (OIKv43_to_OKv43 + OIKv43_to_CI3Kv43) * OIKv43
- a2_OI43 = OKv43_to_OIKv43 * OKv43 + CI3Kv43_to_OIKv43 * CI3Kv43
- alpha_act14 = alphaa0Kv14 * exp(aaKv14 * V)
- beta_act14 = betaa0Kv14 * exp((-baKv14) * V)
- alpha_inact14 = alphai0Kv14
- beta_inact14 = betai0Kv14
- C0Kv14_to_C1Kv14 = 4 * alpha_act14
- C1Kv14_to_C2Kv14 = 3 * alpha_act14
- C2Kv14_to_C3Kv14 = 2 * alpha_act14
- C3Kv14_to_OKv14 = alpha_act14
- CI0Kv14_to_CI1Kv14 = 4 * b1Kv14 * alpha_act14
- CI1Kv14_to_CI2Kv14 = 3 * b2Kv14 * alpha_act14 / b1Kv14
- CI2Kv14_to_CI3Kv14 = 2 * b3Kv14 * alpha_act14 / b2Kv14
- CI3Kv14_to_OIKv14 = b4Kv14 * alpha_act14 / b3Kv14
- C1Kv14_to_C0Kv14 = beta_act14
- C2Kv14_to_C1Kv14 = 2 * beta_act14
- C3Kv14_to_C2Kv14 = 3 * beta_act14
- OKv14_to_C3Kv14 = 4 * beta_act14
- CI1Kv14_to_CI0Kv14 = beta_act14 / f1Kv14
- CI2Kv14_to_CI1Kv14 = 2 * f1Kv14 * beta_act14 / f2Kv14
- CI3Kv14_to_CI2Kv14 = 3 * f2Kv14 * beta_act14 / f3Kv14
- OIKv14_to_CI3Kv14 = 4 * f3Kv14 * beta_act14 / f4Kv14
- C0Kv14_to_CI0Kv14 = beta_inact14
- C1Kv14_to_CI1Kv14 = f1Kv14 * beta_inact14
- C2Kv14_to_CI2Kv14 = f2Kv14 * beta_inact14
- C3Kv14_to_CI3Kv14 = f3Kv14 * beta_inact14
- OKv14_to_OIKv14 = f4Kv14 * beta_inact14
- CI0Kv14_to_C0Kv14 = alpha_inact14
- CI1Kv14_to_C1Kv14 = alpha_inact14 / b1Kv14
- CI2Kv14_to_C2Kv14 = alpha_inact14 / b2Kv14
- CI3Kv14_to_C3Kv14 = alpha_inact14 / b3Kv14
- OIKv14_to_OKv14 = alpha_inact14 / b4Kv14
- a1_C0_COMPUTE_DERIVATIVES_OF_Kv1_4_CHANNEL_STATES = (C0Kv14_to_C1Kv14 + C0Kv14_to_CI0Kv14) * C0Kv14
- a2_C0_COMPUTE_DERIVATIVES_OF_Kv1_4_CHANNEL_STATES = C1Kv14_to_C0Kv14 * C1Kv14 + CI0Kv14_to_C0Kv14 * CI0Kv14
- a1_C1_COMPUTE_DERIVATIVES_OF_Kv1_4_CHANNEL_STATES = (C1Kv14_to_C2Kv14 + C1Kv14_to_C0Kv14 + C1Kv14_to_CI1Kv14) * C1Kv14
- a2_C1_COMPUTE_DERIVATIVES_OF_Kv1_4_CHANNEL_STATES = C2Kv14_to_C1Kv14 * C2Kv14 + CI1Kv14_to_C1Kv14 * CI1Kv14 + C0Kv14_to_C1Kv14 * C0Kv14
- a1_C2_COMPUTE_DERIVATIVES_OF_Kv1_4_CHANNEL_STATES = (C2Kv14_to_C3Kv14 + C2Kv14_to_C1Kv14 + C2Kv14_to_CI2Kv14) * C2Kv14
- a2_C2_COMPUTE_DERIVATIVES_OF_Kv1_4_CHANNEL_STATES = C3Kv14_to_C2Kv14 * C3Kv14 + CI2Kv14_to_C2Kv14 * CI2Kv14 + C1Kv14_to_C2Kv14 * C1Kv14
- a1_C3_COMPUTE_DERIVATIVES_OF_Kv1_4_CHANNEL_STATES = (C3Kv14_to_OKv14 + C3Kv14_to_C2Kv14 + C3Kv14_to_CI3Kv14) * C3Kv14
- a2_C3_COMPUTE_DERIVATIVES_OF_Kv1_4_CHANNEL_STATES = OKv14_to_C3Kv14 * OKv14 + CI3Kv14_to_C3Kv14 * CI3Kv14 + C2Kv14_to_C3Kv14 * C2Kv14
- a1_O_COMPUTE_DERIVATIVES_OF_Kv1_4_CHANNEL_STATES = (OKv14_to_C3Kv14 + OKv14_to_OIKv14) * OKv14
- a2_O_COMPUTE_DERIVATIVES_OF_Kv1_4_CHANNEL_STATES = C3Kv14_to_OKv14 * C3Kv14 + OIKv14_to_OKv14 * OIKv14
- a1_CI0 = (CI0Kv14_to_C0Kv14 + CI0Kv14_to_CI1Kv14) * CI0Kv14
- a2_CI0 = C0Kv14_to_CI0Kv14 * C0Kv14 + CI1Kv14_to_CI0Kv14 * CI1Kv14
- a1_CI1 = (CI1Kv14_to_CI2Kv14 + CI1Kv14_to_C1Kv14 + CI1Kv14_to_CI0Kv14) * CI1Kv14
- a2_CI1 = CI2Kv14_to_CI1Kv14 * CI2Kv14 + C1Kv14_to_CI1Kv14 * C1Kv14 + CI0Kv14_to_CI1Kv14 * CI0Kv14
- a1_CI2 = (CI2Kv14_to_CI3Kv14 + CI2Kv14_to_C2Kv14 + CI2Kv14_to_CI1Kv14) * CI2Kv14
- a2_CI2 = CI3Kv14_to_CI2Kv14 * CI3Kv14 + C2Kv14_to_CI2Kv14 * C2Kv14 + CI1Kv14_to_CI2Kv14 * CI1Kv14
- a1_CI3 = (CI3Kv14_to_OIKv14 + CI3Kv14_to_C3Kv14 + CI3Kv14_to_CI2Kv14) * CI3Kv14
- a2_CI3 = OIKv14_to_CI3Kv14 * OIKv14 + C3Kv14_to_CI3Kv14 * C3Kv14 + CI2Kv14_to_CI3Kv14 * CI2Kv14
- a1_OI = (OIKv14_to_OKv14 + OIKv14_to_CI3Kv14) * OIKv14
- a2_OI = OKv14_to_OIKv14 * OKv14 + CI3Kv14_to_OIKv14 * CI3Kv14
- ENa = RT_over_F * ln(Nao / Nai)
- EK = RT_over_F * ln(Ko / Ki)
- a1_COMPUTE_REVERSAL_POTENTIALS = Ko + 0.01833 * Nao
- a2_COMPUTE_REVERSAL_POTENTIALS = Ki + 0.01833 * Nai
- EKs = RT_over_F * ln(a1_COMPUTE_REVERSAL_POTENTIALS / a2_COMPUTE_REVERSAL_POTENTIALS)
- ECa = 0.5 * RT_over_F * ln(Cao / Cai)
- PKv14 = (1 - Kv43Frac) * KvScale * 4.2986e-07
- GKv43 = Kv43Frac * KvScale * 0.1
- INa = GNa * (na6 + na7) * (V - ENa)
- fKo = sqrt(Ko / 4)
- IKr = GKr * fKo * OHerg * (V - EK)
- IKs = GKs * (O1ks + O2ks) * (V - EK)
- IKv43 = GKv43 * OKv43 * (V - EK)
- VF_over_RT_COMPUTE_INa_IKr_IKs_Ito1_IK1_INab_IKp = V / RT_over_F
- VFsq_over_RT_COMPUTE_INa_IKr_IKs_Ito1_IK1_INab_IKp = 1000 * Faraday * VF_over_RT_COMPUTE_INa_IKr_IKs_Ito1_IK1_INab_IKp
- a1_K_COMPUTE_INa_IKr_IKs_Ito1_IK1_INab_IKp = Ki * exp(VF_over_RT_COMPUTE_INa_IKr_IKs_Ito1_IK1_INab_IKp) - Ko
- a2_COMPUTE_INa_IKr_IKs_Ito1_IK1_INab_IKp = exp(VF_over_RT_COMPUTE_INa_IKr_IKs_Ito1_IK1_INab_IKp) - 1
- IKv14_K = PKv14 * OKv14 * VFsq_over_RT_COMPUTE_INa_IKr_IKs_Ito1_IK1_INab_IKp * a1_K_COMPUTE_INa_IKr_IKs_Ito1_IK1_INab_IKp / a2_COMPUTE_INa_IKr_IKs_Ito1_IK1_INab_IKp
- a1_Na_COMPUTE_INa_IKr_IKs_Ito1_IK1_INab_IKp = Nai * exp(VF_over_RT_COMPUTE_INa_IKr_IKs_Ito1_IK1_INab_IKp) - Nao
- IKv14_Na = 0.02 * PKv14 * OKv14 * VFsq_over_RT_COMPUTE_INa_IKr_IKs_Ito1_IK1_INab_IKp * a1_Na_COMPUTE_INa_IKr_IKs_Ito1_IK1_INab_IKp / a2_COMPUTE_INa_IKr_IKs_Ito1_IK1_INab_IKp
- IKv14 = IKv14_K + IKv14_Na
- Ito1 = IKv43 + IKv14
- K1_inf = 1 / (0.94 + exp(1.26 / RT_over_F * (V - EK)))
- IK1 = GK1 * sqrt(Ko / 1) * K1_inf * (V - EK)
- INab = GNab * (V - ENa)
- ICab = GCab * (V - ECa)
- IpCa = IpCamax * Cai / (KmpCa + Cai)
- VF_over_RT_COMPUTE_INaK_INaCa_ICab_IpCa = V / RT_over_F
- sigma = (exp(Nao / 67.3) - 1) / 7
- a1_Na_COMPUTE_INaK_INaCa_ICab_IpCa = 1 + 0.1245 * exp((-0.1) * VF_over_RT_COMPUTE_INaK_INaCa_ICab_IpCa)
- a2_Na = 0.0365 * sigma * exp((-1.33) * VF_over_RT_COMPUTE_INaK_INaCa_ICab_IpCa)
- fNaK = 1 / (a1_Na_COMPUTE_INaK_INaCa_ICab_IpCa + a2_Na)
- a1_K_COMPUTE_INaK_INaCa_ICab_IpCa = Ko / (Ko + KmKo)
- a2_K_COMPUTE_INaK_INaCa_ICab_IpCa = 1 + (KmNai / Nai)^1.5
- INaK = INaKmax * fNaK * a1_K_COMPUTE_INaK_INaCa_ICab_IpCa / a2_K_COMPUTE_INaK_INaCa_ICab_IpCa
- a1_ncx = exp(eta * VF_over_RT_COMPUTE_INaK_INaCa_ICab_IpCa) * Nai^3 * Cao
- a2_ncx = exp((eta - 1) * VF_over_RT_COMPUTE_INaK_INaCa_ICab_IpCa) * Nao^3 * Cai
- a3_ncx = 1 + ksat * exp((eta - 1) * VF_over_RT_COMPUTE_INaK_INaCa_ICab_IpCa)
- a4_ncx = KmCa + Cao
- a5_ncx = (KmNa^3 + Nao^3) / 5000
- INaCa = kNaCa * (a1_ncx - a2_ncx) / (a4_ncx * a3_ncx * a5_ncx)
- PK = Pscale * 4.574e-07
- PCa = Pscale * 0.0002469
- VF_over_RT_COMPUTE_ICa_ICaK = V / RT_over_F
- VFsq_over_RT_COMPUTE_ICa_ICaK = 1000 * Faraday * VF_over_RT_COMPUTE_ICa_ICaK
- a1_Ca = 0.001 * exp(2 * VF_over_RT_COMPUTE_ICa_ICaK) - Cao * 0.341
- a2_Ca = exp(2 * VF_over_RT_COMPUTE_ICa_ICaK) - 1
- ICamax = PCa * 4 * VFsq_over_RT_COMPUTE_ICa_ICaK * a1_Ca / a2_Ca
- ICa = ICamax * yCa * Open
- Icabar = {0 if ICamax >= 0; otherwise ICamax}
- PKprime = PK / (1 + Icabar / ICahalf)
- a1_K_COMPUTE_ICa_ICaK = Ki * exp(VF_over_RT_COMPUTE_ICa_ICaK) - Ko
- a2_K_COMPUTE_ICa_ICaK = exp(VF_over_RT_COMPUTE_ICa_ICaK) - 1
- ICaK = PKprime * Open * yCa * VFsq_over_RT_COMPUTE_ICa_ICaK * a1_K_COMPUTE_ICa_ICaK / a2_K_COMPUTE_ICa_ICaK
- FoverRT = 1 / RT_over_F
- KToverH = 1.381e-23 * TNa / 6.626e-31
- RTNa = Rgas * TNa
- RTNaF = Rgas * TNa / Faraday
- Temp_Scale = 1.38862
- alpha1 = Temp_Scale * KToverH * exp((-114007) / RTNa + 224.114 / Rgas + 0.286374 * V / RTNaF)
- beta1 = Temp_Scale * KToverH * exp((-272470) / RTNa + 708.146 / Rgas + (-2.28528) * V / RTNaF)
- gamma1 = Temp_Scale * KToverH * exp((-196337) / RTNa + 529.952 / Rgas + 2.78085 * V / RTNaF)
- Delta1 = Temp_Scale * KToverH * exp((-133690) / RTNa + 229.205 / Rgas + (-1.55804) * V / RTNaF)
- On = Temp_Scale * KToverH * exp((-62123.1) / RTNa + 39.295 / Rgas + 0.288816 * V / RTNaF)
- Of = Temp_Scale * KToverH * exp((-97657.8) / RTNa + 1.51 / Rgas + 0.0684862 * V / RTNaF)
- GammaGamma = Temp_Scale * KToverH * exp(116431 / RTNa + (-578.317) / Rgas + 0.764126 * V / RTNaF)
- DeltaDelta = Temp_Scale * KToverH * exp(-(55700.7 / RTNa + 130.639 / Rgas + 3.64982 * V / RTNaF))
- epsilon = Temp_Scale * KToverH * exp((-85800.4) / RTNa + 70.078 / Rgas)
- omega_na = Temp_Scale * KToverH * exp((-121955) / RTNa + 225.175 / Rgas)
- rho = Temp_Scale * KToverH * exp((-147814) / RTNa + 338.915 / Rgas + 2.136 * V / RTNaF)
- mu = Temp_Scale * KToverH * exp((-121322) / RTNa + 193.265 / Rgas + (-1.7429) * V / RTNaF)
- Cn = Temp_Scale * KToverH * exp((-287913) / RTNa + 786.217 / Rgas)
- Cf = Temp_Scale * KToverH * exp((-59565.2) / RTNa + 0.00711 / Rgas)
- parameter_a = 1.40043
- k12 = 4 * alpha1
- k23 = 3 * alpha1
- k34 = 2 * alpha1
- k45 = alpha1
- k56 = gamma1
- k67 = epsilon
- k89 = k12 * parameter_a
- k910 = k23 * parameter_a
- k1011 = k34 * parameter_a
- k1112 = k45 * parameter_a
- k1213 = GammaGamma
- k57 = rho
- k21 = beta1
- k32 = 2 * beta1
- k43 = 3 * beta1
- k54 = 4 * beta1
- k65 = Delta1
- k76 = omega_na
- k98 = k21 / parameter_a
- k109 = k32 / parameter_a
- k1110 = k43 / parameter_a
- k1211 = k54 / parameter_a
- k1312 = DeltaDelta
- k75 = mu
- k81 = Cf
- k92 = k81 / parameter_a
- k103 = k92 / parameter_a
- k114 = k103 / parameter_a
- k125 = k114 / parameter_a
- k136 = Of
- k18 = Cn
- k29 = k18 * parameter_a
- k310 = k29 * parameter_a
- k411 = k310 * parameter_a
- k512 = k411 * parameter_a
- k613 = On
- C2H_to_C3H = T_Const_HERG * 0.0260836
- C3H_to_C2H = T_Const_HERG * 0.14833
- C1H_to_C2H = T_Const_HERG * A0_HERG * exp(B0_HERG * V)
- C2H_to_C1H = T_Const_HERG * A1_HERG * exp(B1_HERG * V)
- C3H_to_OH = T_Const_HERG * A2_HERG * exp(B2_HERG * V)
- OH_to_C3H = T_Const_HERG * A3_HERG * exp(B3_HERG * V)
- OH_to_IH = T_Const_HERG * A4_HERG * exp(B4_HERG * V)
- IH_to_OH = T_Const_HERG * A5_HERG * exp(B5_HERG * V)
- C3H_to_IH = T_Const_HERG * A6_HERG * exp(B6_HERG * V)
- IH_to_C3H = OH_to_C3H * IH_to_OH * C3H_to_IH / (C3H_to_OH * OH_to_IH)
- i_tot = INa + ICa + ICaK + IKr + IKs + IK1 + INaCa + INaK + Ito1 + IpCa + ICab + INab + i_Stim
- a1_C2_IKr = C1H_to_C2H * C1Herg + C3H_to_C2H * C3Herg
- a2_C2_IKr = (C2H_to_C1H + C2H_to_C3H) * C2Herg
- a1_C3_IKr = C2H_to_C3H * C2Herg + OH_to_C3H * OHerg + IH_to_C3H * IHerg
- a2_C3_IKr = (C3H_to_IH + C3H_to_OH + C3H_to_C2H) * C3Herg
- a1_O_IKr = C3H_to_OH * C3Herg + IH_to_OH * IHerg
- a2_O_IKr = (OH_to_C3H + OH_to_IH) * OHerg
- a1_I = C3H_to_IH * C3Herg + OH_to_IH * OHerg
- a2_I = (IH_to_C3H + IH_to_OH) * IHerg
- C0ks_C1ks = 0.00795601
- C1ks_O1ks = 0.0396672
- O1ks_O2ks = 0.00767254 * exp(0.0866295 * V)
- O1ks_C1ks = 0.00700807 * exp((-0.149998) * V)
- O2ks_O1ks = 0.00379738 * exp((-0.0142567) * V)
- C1ks_C0ks = 0.216256 * exp((-1.88912e-05) * V)

Parameters
Faraday = 96.5 coulomb per millimole; Temp = 310 kelvin; Rgas = 8.315 joule per mole kelvin; Acap = 0.0001534 cm2; Vmyo = 2.584e-05 uL; VJSR = 1.6e-07 uL; VNSR = 2.1e-06 uL; VSS = 1.2e-09 uL; Nai = 9.7983 mM; Ki = 125.559 mM; Cai = 8.60119e-05 mM; CaSS = 0.000142022 mM
CaJSR = 0.285224 mM; CaNSR = 0.285529 mM; V = -90.6576 mV; Ko = 4 mM; Nao = 138 mM; Cao = 2 mM; stim_period = 1000 ms; stim_duration = 3 ms; stim_amplitude = -15 uA per uF; stim_offset = 0 ms; Kfb = 0.000168 mM; Nfb = 1.2
Krb = 3.29 mM; Nrb = 1; KSR = 1.2 mM; vmaxf = 7.48e-05 per ms; vmaxr = 0.000318 per ms; v1 = 1.8 per ms; tautr = 0.5747 ms; tauxfer = 26.7 ms; LTRPNtot = 0.07 mM; HTRPNtot = 0.14 mM; khtrpn_plus = 20 per mM per ms; khtrpn_minus = 6.6e-05 per ms
kltrpn_plus = 40 per mM per ms; kltrpn_minus = 0.04 per ms; CMDNtot = 0.05 mM; CSQNtot = 15 mM; EGTAtot = 0 mM; KmCMDN = 0.00238 mM; KmCSQN = 0.8 mM; KmEGTA = 0.00015 mM; LTRPNCa = 0.0804658; HTRPNCa = 0.977215; kaplus = 0.01215 per uM4 per ms; kaminus = 0.576 per ms
kbplus = 0.00405 per uM3 per ms; kbminus = 1.93 per ms; kcplus = 0.1 per ms; kcminus = 0.0008 per ms; ncoop = 4; mcoop = 3; C1_RyR = 0.444804; O2_RyR = 3.97392e-09; C2_RyR = 0.554536; O1_RyR = 0.000660178; fL = 0.3 per ms; gL = 4 per ms
bL = 2; aL = 2; C0 = 0.862193; C1 = 0.011414; C2 = 5.66633e-05; C3 = 1.25021e-07; C4 = 1.03443e-10; CCa0 = 0.119855; CCa1 = 0.00634679; CCa2 = 0.000126033; CCa3 = 1.11232e-06; CCa4 = 3.68132e-09
Open = 7.75798e-12; yCa = 0.999716; C0Kv43 = 0.951372; C1Kv43 = 0.0266829; C2Kv43 = 0.000280638; C3Kv43 = 1.31184e-06; OKv43 = 2.29956e-09; CI0Kv43 = 0.0151303; CI1Kv43 = 0.00544296; CI2Kv43 = 0.000991837; CI3Kv43 = 9.51439e-05; OIKv43 = 2.74268e-06
alphaa0Kv43 = 0.543708 per ms; aaKv43 = 0.028983 per mV; betaa0Kv43 = 0.080185 per ms; baKv43 = 0.0468437 per mV; alphai0Kv43 = 0.0498424 per ms; aiKv43 = 0.000373016 per mV; betai0Kv43 = 0.000819482 per ms; biKv43 = 5.374e-08 per mV; f1Kv43 = 1.8936; f2Kv43 = 14.2246; f3Kv43 = 158.574; f4Kv43 = 142.937
b1Kv43 = 6.77348; b2Kv43 = 15.6213; b3Kv43 = 28.7533; b4Kv43 = 524.576; f1Kv14 = 0.524651; f2Kv14 = 17.5189; f3Kv14 = 938.588; f4Kv14 = 54749.2; b1Kv14 = 1.00948; b2Kv14 = 1.17101; b3Kv14 = 0.639028; b4Kv14 = 2.12035
alphaa0Kv14 = 1.84002 per ms; aaKv14 = 0.00768548 per mV; betaa0Kv14 = 0.0108175 per ms; baKv14 = 0.0779338 per mV; alphai0Kv14 = 0.00305768 per ms; betai0Kv14 = 2.44936e-06 per ms; C0Kv14 = 0.59771; C1Kv14 = 0.173099; C2Kv14 = 0.0188107; C3Kv14 = 0.00091607; OKv14 = 1.97554e-05; CI0Kv14 = 0.0353908
CI1Kv14 = 0.00542882; CI2Kv14 = 0.0228786; CI3Kv14 = 0.032338; OIKv14 = 0.113408; GKr = 0.0186 mS per uF; GKs = 0.0035 mS per uF; GK1 = 0.125305 mS per uF; GNa = 56.32 mS per uF; GNab = 0.001 mS per uF; KvScale = 0.872; Kv43Frac = 0.889; kNaCa = 0.44 uA per uF
KmNa = 87.5 mM; KmCa = 1.38 mM; ksat = 0.2; eta = 0.35; INaKmax = 2.387 uA per uF; KmNai = 20 mM; KmKo = 1.5 mM; IpCamax = 0.05 uA per uF; KmpCa = 0.0005 mM; GCab = 7.684e-05 mS per uF; ICahalf = -0.265 uA per uF; Pscale = 7
na1 = 0.143758; na2 = 0.0417776; na3 = 0.0045529; na4 = 0.000220521; na5 = 4.00527e-06; na6 = 1.57443e-08; na7 = 2.85661e-09; na8 = 0.474995; na9 = 0.270721; na10 = 0.0578612; na11 = 0.00549629; na12 = 0.000195787
na13 = 0.000417679; TNa = 294.16 kelvin; T_Const_HERG = 5.32; A0_HERG = 0.0171476 per ms; B0_HERG = 0.0330461 per mV; A1_HERG = 0.0396933 per ms; B1_HERG = -0.0430605 per mV; A2_HERG = 0.0205745 per ms; B2_HERG = 0.0261741 per mV; A3_HERG = 0.00134367 per ms; B3_HERG = -0.0269139 per mV; A4_HERG = 0.106663 per ms
B4_HERG = 0.00568909 per mV; A5_HERG = 0.00646394 per ms; B5_HERG = -0.0453664 per mV; A6_HERG = 8.03937e-05 per ms; B6_HERG = 6.98089e-07 per mV; C1Herg = 0.996697; C2Herg = 0.000434088; C3Herg = 7.6341e-05; OHerg = 9.51179e-06; IHerg = 1.53335e-06; C0ks = 0.964561; C1ks = 0.0354261
O1ks = 2.49171e-07; O2ks = 1.29855e-05

This is Iyer2004_VentricularMyocyte (BioModels MODEL0847999575).

Publication: PMID 15345532

This a model from the article:
A computational model of the human left-ventricular epicardial myocyte.
Iyer V, Mazhari R, Winslow RL. Biophys J 2004 Sep;87(3):1507-25 15345532 ,
Abstract:
A computational model of the human left-ventricular epicardial myocyte is presented. Models of each of the major ionic currents present in these cells are formulated and validated using experimental data obtained from studies of recombinant human ion channels and/or whole-cell recording from single myocytes isolated from human left-ventricular subepicardium. Continuous-time Markov chain models for the gating of the fast Na(+) current, transient outward current, rapid component of the delayed rectifier current, and the L-type calcium current are modified to represent human data at physiological temperature. A new model for the gating of the slow component of the delayed rectifier current is formulated and validated against experimental data. Properties of calcium handling and exchanger currents are altered to appropriately represent the dynamics of intracellular ion concentrations. The model is able to both reproduce and predict a wide range of behaviors observed experimentally including action potential morphology, ionic currents, intracellular calcium transients, frequency dependence of action-potential duration, Ca(2+)-frequency relations, and extrasystolic restitution/post-extrasystolic potentiation. The model therefore serves as a useful tool for investigating mechanisms of arrhythmia and consequences of drug-channel interactions in the human left-ventricular myocyte.
This model was taken from the CellML repository and automatically converted to SBML.
The original model was: Iyer V, Mazhari R, Winslow RL. (2004) - version04
The original CellML model was created by:
Niederer, Steven,
University of Oxford
Department of Physiology, Anatomy & Genetics